A biochemical reaction

Equation
L-Arginine + 2-Oxoglutarate <=> 5-Guanidino-2-oxopentanoate + L-Glutamate

Compounds
* L-Glutamate (C00025, C5H9NO4)
* 2-Oxoglutarate (C00026, C5H6O5)
* L-Arginine (C00062, C6H14N4O2)
* 5-Guanidino-2-oxopentanoate (C03771, C6H11N3O3)

Substrate-product pairs
* L-Glutamate / 2-Oxoglutarate (RC00006)
* L-Arginine / 5-Guanidino-2-oxopentanoate (RC00006)

The reaction described above: L-arginine:2-oxoglutarate aminotransferase
KEGG reaction R13305

Enzymes
* L-arginine:2-oxoglutarate transaminase (EC 2.6.1.125)
